A compound

Properties:
* Formula: C16H15NO3
* Exact mass: 269.1052
* Mol weight: 269.2952

Name of this compound: alpha-(p-Methoxyphenyl)-6-methyl-2-pyridineacrylic acid
KEGG compound C15122

Cross-references:
* PubChem: 17396119
* ChEBI: 74085
* NIKKAJI: J2.793.053K
